Organism: Rickettsia rickettsii (strain Iowa)

Sub-pathway: glycine from L-serine
Step 1 of 1: Serine hydroxymethyltransferase, gene glyA (RrIowa_1353), UniProt B0BV27, EC 2.1.2.1
  (6R)-5,10-methylene-5,6,7,8-tetrahydrofolate + glycine + H2O = (6S)-5,6,7,8-tetrahydrofolate + L-serine [RHEA:15481]
  Cofactors: pyridoxal 5'-phosphate
  Location: Cytoplasm
  Evidence for the pathway: by sequence model

Pathway: glycine biosynthesis (amino-acid biosynthesis) in Rickettsia rickettsii (strain Iowa).
